Reaction: 1-(9Z,12Z,15Z-octadecatrienoyl)-2-(9Z,12Z-octadecadienoyl)-sn-glycero-3-phosphocholine (MNXM7982) = 1-[(9Z,12Z,15Z)-octadecatrienoyl]-2-[(9Z)-octadecenoyl]-sn-glycero-3-phosphocholine (MNXM9570)
Not balanced or not checked.
Compounds:
- 1-(9Z,12Z,15Z-octadecatrienoyl)-2-(9Z,12Z-octadecadienoyl)-sn-glycero-3-phosphocholine (MNXM7982; chebi:89439), C44H78NO8P, charge 0, SMILES CC/C=C\C/C=C\C/C=C\CCCCCCCC(=O)OC[C@H](COP(=O)([O-])OCC[N+](C)(C)C)OC(=O)CCCCCCC/C=C\C/C=C\CCCCC
- 1-[(9Z,12Z,15Z)-octadecatrienoyl]-2-[(9Z)-octadecenoyl]-sn-glycero-3-phosphocholine (MNXM9570; chebi:86127), C44H80NO8P, charge 0, SMILES CC/C=C\C/C=C\C/C=C\CCCCCCCC(=O)OC[C@H](COP(=O)([O-])OCC[N+](C)(C)C)OC(=O)CCCCCCC/C=C\CCCCCCCC

The same reaction in each source database:
- ModelSEED: 1-18:3-2-18:1-phosphatidylcholine = 2 H+ + 1-18:3-2-18:2-phosphatidylcholine

Names: RXN-8330.c; RXN-8330.r
EC numbers: 1.14.99.-
Source identifiers: ModelSEED rxn22853, ModelSEED rxn24819
MetaNetX MNXR176396
